MNXR119204: reaction in the MetaNetX namespace

Reaction: 4-[(E)-2-(methylamino)ethenyl]phenol (MNXM147819) + H2O (WATER) = (R)-synephrine (MNXM3096)
Mass and charge balanced.
Compounds:
- 4-[(E)-2-(methylamino)ethenyl]phenol (MNXM147819; metacycM:CPD-16176), C9H12NO, charge 1, SMILES C[NH2+]/C=C/C1=CC=C(O)C=C1
- H2O (WATER; mnx:WATER), H2O, charge 0, SMILES [H]O[H]
- (R)-synephrine (MNXM3096; chebi:63694), C9H14NO2, charge 1, SMILES C[NH2+]C[C@H](O)C1=CC=C(O)C=C1

The same reaction in each source database:
- MetaCyc RXN-15192: (R)-synephrine => 4-[(E)-2-(methylamino)ethenyl]phenol + H2O
- ModelSEED rxn48403: (-)-Sympatol = H2O + 4-[(E)-2-(methylamino)ethenyl]phenol
